Reaction: H2O + 1,2-Diacyl-sn-glycerol <-> Fatty acid + Acylglycerol (SABIO-RK)
Pathways: Glycerolipid metabolism; Metabolic pathways
KEGG Reaction: R02687